Gm15645 (MGI:MGI:3783089)
Organism: Mus musculus
Type: Gene Ontology causal activity model

Annotated activities:
- Gm15645 acts causally upstream of or within response to wounding [expression pattern: PMID 24917243]